Organism: Erwinia carotovora subsp. atroseptica SCRI1043
Source: RegPrecise 3
Regulator type: RNA regulatory element
Size: 6 genes in 1 operons
Method: comparative genomics reconstruction; positions are relative to the first gene's start codon

Regulated operons:
- trpE-trpG-trpD-trpC-trpB-trpA. Element: ATGGTTGGTGGCGCT... at -135 (score 74.3). Genes: trpE (ECA2296): Anthranilate synthase, aminase component (EC 4.1.3.27); trpG (ECA2297): anthranilate synthase component II (Glutamine amidotransferase); trpD (ECA2298): Anthranilate synthase, amidotransferase component (EC 4.1.3.27) / Anthranilate phosphoribosyltransferase (EC 2.4.2.18) # TrpAb/TrpB; trpC (ECA2299): Indole-3-glycerol phosphate synthase (EC 4.1.1.48) / Phosphoribosylanthranilate isomerase (EC 5.3.1.24); trpB (ECA2300): Tryptophan synthase beta chain (EC 4.2.1.20); trpA (ECA2301): Tryptophan synthase alpha chain (EC 4.2.1.20).

Regulon: Trp_leader regulon
Biological process: Tryptophan biosynthesis
Regulator family: RF00513
Regulog: Trp_leader - Enterobacteriales
